MNXR165046: aryldialkylphosphatase

Reaction: 3,5,6-trichloropyridin-2-ol + O,O-diethyl hydrogen thiophosphate = chlorpyrifos + H2O
Mass and charge balanced.
Compounds:
- 3,5,6-trichloropyridin-2-ol (MNXM117249; chebi:143794), C5H2Cl3NO, charge 0, SMILES OC1=NC(Cl)=C(Cl)C=C1Cl
- O,O-diethyl hydrogen thiophosphate (MNXM4569; chebi:28006), C4H11O3PS, charge 0, SMILES CCOP(O)(=S)OCC
- chlorpyrifos (MNXM46520; chebi:34631), C9H11Cl3NO3PS, charge 0, SMILES CCOP(=S)(OCC)OC1=NC(Cl)=C(Cl)C=C1Cl
- H2O (WATER; mnx:WATER), H2O, charge 0, SMILES [H]O[H]
EC numbers: 3.1.8.1 (aryldialkylphosphatase)

The same reaction in each source database:
- MetaCyc RXN-20725: chlorpyrifos + H2O => 3,5,6-trichloropyridine-2-ol + diethylthiophosphate + H+
